Crp regulon (part 1 of 2)
Citrobacter koseri ATCC BAA-895, RegPrecise 3

Biological process: Carbon catabolism
Effector: Cyclic 3',5'-AMP
Regulator family: CRP
Regulator locus tag: CKO_04777
Regulog: Crp - Enterobacteriales
Regulator type: Transcription factor
Regulation mode: activator (repressor)
Size: 367 genes in 204 operons
Method: comparative genomics reconstruction; positions are relative to the first gene's start codon

Regulated operons:
- crp. Site: TACATTGACGTACTGCATGTAT at -160 (score 3.1). Genes: crp (CKO_04777): cyclic AMP receptor protein.
- fadL. Sites: ATAAGTGACCGAAATCACACTT at -263 (score 4.8); AAAAATGATCTAAAACAAAAAT at -241 (score 3.9). Genes: fadL (CKO_00446): Long-chain fatty acid transport protein.
- aaeR. Site: ATATGTGATCTAAATCACTTTT at -37 (score 5.3). Genes: aaeR (CKO_04651): LysR-family transcriptional regulator.
- acs-yjcH-actP. Site: TTGCGTGATCTGCCGCGCAAAT at -101 (score 4.3). Genes: acs (CKO_03816): acetyl-coenzyme A synthetase; yjcH (CKO_03817): membrane protein; actP (CKO_03818): acetate permease.
- aer. Sites: ATTGGTGATGTTTTGCGCAATG at -290 (score 3.9); AATTGCGATCTAAATCAAATTT at -105 (score 5). Genes: aer (CKO_04485): aerotaxis sensor receptor, senses cellular redox state or proton motive force.
- aldA. Sites: TTTTATGAAGCACATCACAAAA at -137 (score 4.7); ACATGTGATTGTTATTACTTAA at -91 (score 3.9). Genes: aldA (CKO_01448): aldehyde dehydrogenase A.
- ansB. Site: TTTTGATATCCATCTCTAAAAA at -125 (score 3.6). Genes: ansB (CKO_04332): periplasmic L-asparaginase II.
- aphA. Sites: TATTGTGAATGCGTGTACAGAA at -255 (score 3.9); GTGTGTGTGGTTTATCACACAT at -224 (score 3.7). Genes: aphA (CKO_03845): acid phosphatase/phosphotransferase.
- araB-araA-araD. Site: ATATTTGCACGGCGTCACACTT at -132 (score 3.9). Genes: araB (CKO_03319): L-ribulokinase; araA (CKO_03320): L-arabinose isomerase; araD (CKO_03321): L-ribulose-5-phosphate 4-epimerase.
- araC. Site: AAGTGTGACGCCGTGCAAATAT at -230 (score 4.4). Genes: araC (CKO_03318): DNA-binding transcriptional dual regulator.
- araF-araG-araH. Site: CGGTGTGATGCCGCTCTCCTAT at -164 (score 4). Genes: araF (CKO_01050): L-arabinose-binding periplasmic protein; araG (CKO_01051): L-arabinose transporter ATP-binding protein; araH (CKO_01052): L-arabinose transporter permease protein.
- argE. Site: TAATGTATTTTTATTCACAAAT at -27 (score 4.3). Genes: argE (CKO_03037): acetylornithine deacetylase.
- aroH. Sites: AGGTGTGAAACGCCTCGCATTT at -115 (score 4.3); TATTGTGATGCCCATCACTTCC at -64 (score 4.3). Genes: aroH (CKO_01728): phospho-2-dehydro-3-deoxyheptonate aldolase.
- ascF-ascB. Site: ACAAGTGATCATTCTCACAATT at -179 (score 4.4). Genes: ascF (CKO_04070): hypothetical protein; ascB (CKO_04071): 6-phospho-beta-glucosidase.
- aspA-dcuA. Site: AGCGGTGACCTATTTCACAAAA at -54 (score 4.2). Genes: aspA (CKO_03696): aspartate ammonia-lyase; dcuA (CKO_03697): anaerobic C-4-dicarboxylate symporter.
- atpI-atpB-atpE-atpF-atpH-atpA-atpG-atpD-atpC. Site: ATATGTGATCCGAAGCACGCTT at -262 (score 4.7). Genes: atpI (CKO_00079): ATP synthase subunit I; atpB (CKO_00078): ATP synthase subunit A; atpE (CKO_00077): ATP synthase subunit C; atpF (CKO_00076): ATP synthase subunit B; atpH (CKO_00075): ATP synthase subunit D; atpA (CKO_00073): ATP synthase subunit A; atpG (CKO_00071): ATP synthase subunit C; atpD (CKO_00070): ATP synthase subunit B; atpC (CKO_00069): ATP synthase epsilon subunit.
- yedJ. Site: TTTTGTGAATGTTTTATCGTAA at -168 (score 3.8). Genes: yedJ (CKO_00980): hypothetical protein.
- b2462-eutP-eutQ-eutT-eutI-cchA-cchB-eutE-eutJ-eutG. Site: CTTAGTGATCTACTTCACCTTT at -103 (score 4.6). Genes: b2462 (CKO_00333): putative carboxysome structural protein, ethanol utilization; eutP (CKO_00334): putative ethanolamine utilization protein; eutQ (CKO_00335): hypothetical protein; eutT (CKO_00336): predicted cobalamin adenosyltransferase in ethanolamine utilization; eutI (CKO_00337): predicted phosphotransacetylase subunit; cchA (CKO_00338): detox protein; cchB (CKO_00339): hypothetical protein; eutE (CKO_00340): ethanolamine utilization protein; eutJ (CKO_00341): ethanolamine utilization protein; eutG (CKO_00342): ethanolamine utilization enzyme.
- cdd. Sites: ATTTGCGATGCGTCGCGCATTT at -128 (score 4.3); CAATGAGATTTGGATCACATAT at -78 (score 4.8). Genes: cdd (CKO_00646): cytidine deaminase.
- cfa. Site: TTCCGTGAGATTTCTCACAAAG at -81 (score 4.1). Genes: cfa (CKO_01676): cyclopropane fatty acyl phospholipid synthase.
- chbB-chbC-chbA-chbR-chbF-chbG. Site: AAATGTGAGAGGGGTCATAACA at -188 (score 4.1). Genes: chbB (CKO_01763): N,N'-diacetylchitobiose-specific PTS system , EIIB component; chbC (CKO_01762): N,N'-diacetylchitobiose-specific PTS system , EIIC component; chbA (CKO_01761): N,N'-diacetylchitobiose-specific PTS system transporter subunit IIA; chbR (CKO_01760): DNA-binding transcriptional dual regulator; chbF (CKO_01759): 6-phospho-beta-glucosidase (cellobiose-6-phosphate hydrolase); chbG (CKO_01758): hypothetical protein.
- CKO_05006-CKO_05007-CKO_05008-tkrA. Site: CTTCGTGATGGTGATCATAATT at -95 (score 4.4). Genes: CKO_05006: Xylose isomerase domain protein TIM barrel; CKO_05007: PfkB domain protein; CKO_05008: major facilitator superfamily MFS_1; tkrA (CKO_05009): 2-hydroxyacid dehydrogenase.
- clpS-clpA. Sites: AAATTTGAAGCAGTTAACGCTA at -164 (score 4); TAATGTGACAGATGTCGCGGAT at -135 (score 4.2). Genes: clpS (CKO_02199): ATP-dependent Clp protease adaptor protein; clpA (CKO_02198): ATP-dependent CLP protease ATP-binding subunit.
- cpdB. Site: TTTTGTGTTTCAGATCTAAAAA at -25 (score 4.2). Genes: cpdB (CKO_03616): 2',3'-cyclic-nucleotide 2'-phosphodiesterase precursor.
- cspD. Sites: ATCCGCGACATCTGTCACATTA at -210 (score 3.9); TAGCGTTAACTGCTTCAAATTT at -181 (score 4). Genes: cspD (CKO_02200): cold shock-like protein.
- cspE. Site: TAACGCGATATTTATCACTTTT at -21 (score 4.3). Genes: cspE (CKO_02534): cold shock protein E.
- cstA2-ybdD. Site: TGAAGTGATCCAGTTAACAATG at -134 (score 4.3). Genes: cstA2 (CKO_02563): carbon starvation protein; ybdD (CKO_02562): hypothetical protein.
- cycA2. Site: TTTTGTGAGCTAATTCGCGTTG at -199 (score 4.4). Genes: cycA2 (CKO_03624): D-alanine/D-serine/glycine permease.
- cysQ. Site: TTTTTAGATCTGAAACACAAAA at -178 (score 4.1). Genes: cysQ (CKO_03615): PAPS (adenosine 3'-phosphate 5'-phosphosulfate) 3'(2'),5'-bisphosphate nucleotidase.
- cytR. Site: AAATTAAATATCCATCACACTT at -129 (score 3.8). Genes: cytR (CKO_03060): transcriptional repressor.
- dadA-dadX. Site: AGATGTGAGGTGCGTCACCATA at -107 (score 4.5). Genes: dadA (CKO_01193): D-amino acid dehydrogenase small subunit; dadX (CKO_01194): alanine racemase.
- dctA. Site: TTGTGCGAGCCAGCTCAAAGTT at -145 (score 4). Genes: dctA (CKO_04970): C4-dicarboxylate transport protein.
- deaD. Sites: CTTTTTGATTGCCATCACCTTC at -103 (score 3.9); TACTTTGAGCCGGTTCACACTT at -48 (score 4.4). Genes: deaD (CKO_04559): ATP-independent RNA helicase.
- deoC-deoA-deoB-deoD. Sites: TTATTTGAAGTGGATCTCGTTA at -134 (score 4.2); AACTGTGATGTATATCGAAGTG at -81 (score 4.2). Genes: deoC (CKO_03410): 2-deoxyribose-5-phosphate aldolase; deoA (CKO_03409): thymidine phosphorylase; deoB (CKO_03408): phosphopentomutase; deoD (CKO_03407): purine nucleoside phosphorylase.
- dppA-dppB-dppC-dppD-dppF. Site: TTATGTGAACGGAATCCCCATC at -121 (score 3.8). Genes: dppA (CKO_04994): dipeptide ABC transporter, substrate-binding protein; dppB (CKO_04993): dipeptide ABC transporter, permease protein; dppC (CKO_04992): dipeptide transporter; dppD (CKO_04991): dipeptide transporter ATP-binding subunit; dppF (CKO_04990): dipeptide transporter ATP-binding subunit.
- dsdC. Site: AAGGGTGATTTGCATCCAATAA at -32 (score 3.9). Genes: dsdC (CKO_00019): DNA-binding transcriptional dual regulator.
- dsdX-dsdA. Site: TTATTGGATGCAAATCACCCTT at -124 (score 4). Genes: dsdX (CKO_00020): DsdX permease; dsdA (CKO_00021): D-serine dehydratase.
- dusB-fis. Site: AAATGAGAAGTTACGCAAAATT at -212 (score 3.7). Genes: dusB (CKO_04672): tRNA-dihydrouridine synthase B; fis (CKO_04673): DNA-binding protein Fis.
- epd-pgk. Site: AAGTGTGATGCAGGTCAGATAA at -213 (score 4.8). Genes: epd (CKO_04297): D-erythrose 4-phosphate dehydrogenase; pgk (CKO_04296): phosphoglycerate kinase.
- CKO_01286. Sites: TTTTTTGATCAAAATCAGCATC at -122 (score 3.7); AAATGTGAACAACATCACGCAG at -66 (score 4.4). Genes: CKO_01286: hypothetical protein.
- exuT. Site: ATTTGTGATGTCACTCACCTTT at -250 (score 5.2). Genes: exuT (CKO_04495): Hexuronate transporter.
- fadH. Site: TTTTTTGAATCCCATCACAATC at -113 (score 4.3). Genes: fadH (CKO_04487): 2,4-dienoyl-CoA reductase [NADPH] (2,4-dienoyl coenzyme A reductase).
- fixA-CKO_03340-CKO_03339-fixX-CKO_03337. Sites: ATTGGTGATCCATCAAACAATA at -179 (score 4); ATTAGTGAGATGCTTAACAATA at -122 (score 4.4). Genes: fixA (CKO_03341): electron transfer flavoprotein, beta subunit; CKO_03340: hypothetical protein; CKO_03339: hypothetical protein; fixX (CKO_03338): ferredoxin-like protein; CKO_03337: hypothetical protein.
- flhD-flhC. Site: TTATGTGATCTGGATCACATAT at -283 (score 5.9). Genes: flhD (CKO_01056): DNA-binding transcriptional dual regulator with FlhC; flhC (CKO_01057): DNA-binding transcriptional dual regulator with FlhD.
- focA-pflB. Sites: TATTTTTATTTGGATAATCAAA at -198 (score 3.6); AGATATGATCTATATCAAATTC at -120 (score 4.4). Genes: focA (CKO_02167): formate transporter; pflB (CKO_02168): formate acetyltransferase.
- folE-yeiB. Site: TTATGTGCGCCGCCTCACGCAC at -98 (score 3.8). Genes: folE (CKO_00638): GTP cyclohydrolase I; yeiB (CKO_00639): conserved inner membrane protein.
- fruB-fruK-fruA. Site: AAGTGTGCTTTATCTCTAAATT at -50 (score 4.1). Genes: fruB (CKO_00613): PTS system, fructose-specific IIA/FPr component; fruK (CKO_00614): 1-phosphofructokinase; fruA (CKO_00615): PTS system, fructose-specific IIBC component.
- frwC-frwB. Sites: AATTGCGAGACACTTCACAAGT at -202 (score 3.9); AGTTATGAGGCGGATCGCATTT at -147 (score 4.3). Genes: frwC (CKO_03045): hypothetical protein; frwB (CKO_03044): PTS system fructose-like IIB component 1.
- fsr. Site: AATTGAGACTTCCTTCAAACAC at -102 (score 3.8). Genes: fsr (CKO_02670): fosmidomycin resistance protein.
- fucA-fucO. Site: TTAATTGATGCGTATCACAAAA at -144 (score 4.7). Genes: fucA (CKO_04159): L-fuculose phosphate aldolase; fucO (CKO_04157): L-1,2-propanediol oxidoreductase.
- fucP-fucI-CKO_04162-fucK. Sites: TAAAGTGATGATAATCACATAA at -219 (score 5); AAATGTGACCACCATCATATTA at -179 (score 4.8). Genes: fucP (CKO_04160): L-fucose permease; fucI (CKO_04161): L-fucose isomerase; CKO_04162: hypothetical protein; fucK (CKO_04163): L-fuculokinase.
- fxsA. Site: TTTTGTGAAATAGGTCACCGCT at -156 (score 4.1). Genes: fxsA (CKO_03695): suppressor of F plamsid exlusion of phage T7.
- galE2-galT-galK-galM. Site: TAATATATTCCATGTCACACTT at -36 (score 3.7). Genes: galE2 (CKO_02376): UDP-galactose-4-epimerase; galT (CKO_02377): galactose-1-phosphate uridylyltransferase; galK (CKO_02378): galactokinase; galM (CKO_02379): aldose 1-epimerase.
- galP. Site: TAACGTGATTCGAATCACATAT at -83 (score 5.3). Genes: galP (CKO_04318): sugar transporter.
- gapA-yeaD. Site: AATCGTGATCGGAATCACGTTT at -226 (score 5). Genes: gapA (CKO_01800): glyceraldehyde-3-phosphate dehydrogenase; yeaD (CKO_01801): Aldose 1-epimerase.
- garD. Site: AGTTGTTCTCTTTAACACATTT at -54 (score 4). Genes: garD (CKO_04527): D-galactarate dehydratase.
- CKO_02295. Sites: TTTTGTTATCTCATTGAAAATT at -218 (score 3.9); TTTTGTGCAAGTTTTCTCATTA at -104 (score 4.1). Genes: CKO_02295: hypothetical protein.
- glk. Site: TTATGTGATGCAGATCGATATT at -116 (score 4.5). Genes: glk (CKO_00412): glucokinase.
- glnA. Site: CTTTGTGATCGCTTTCACGGAG at -250 (score 4.2). Genes: glnA (CKO_03140): glutamine synthetase.
- glpA-glpB-glpC. Site: TAATGTGAATTACAGCACAGAT at -163 (score 4.7). Genes: glpA (CKO_00536): sn-glycerol-3-phosphate dehydrogenase subunit A; glpB (CKO_00535): Glycerol-3-phosphate dehydrogenase subunit B; glpC (CKO_00534): anaerobic glycerol-3-phosphate dehydrogenase subunit C.
- glpD. Site: TAATGTTATATGTATCACTCTA at -116 (score 4.5). Genes: glpD (CKO_04845): glycerol-3-phosphate dehydrogenase.
- glpE. Site: TAGAGTGATACATATAACATTA at -108 (score 4.6). Genes: glpE (CKO_04844): thiosulfate sulfurtransferase.
- glpT-glpQ. Sites: TTGTTTGATTTCGCGCATAATC at -221 (score 3.6); AAACGTGATTTCGTGCGCTTTT at -181 (score 4); ATCTGTGCTGTAATTCACATTA at -132 (score 4.8). Genes: glpT (CKO_00537): glycerol-3-phosphate transporter; glpQ (CKO_00538): glycerophosphoryl diester phosphodiesterase.
- glnH2-gltJ-gltK-gltL. Site: AAATGTTAACAAACACGCATAA at -67 (score 3.7). Genes: glnH2 (CKO_02507): glutamate and aspartate transporter subunit; gltJ (CKO_02509): glutamate/aspartate ABC transporter, permease protein; gltK (CKO_02510): glutamate/aspartate ABC transporter, permease protein; gltL (CKO_02511): ABC transporter-related protein.
- gntK-gntU. Site: AAATTTGAAGTAGCTCACACTT at -172 (score 4.8). Genes: gntK (CKO_04856): gluconate kinase 1; gntU (CKO_04855): Low-affinity gluconate transporter (Gluconate permease).
- hemC-hemD-hemX-hemY. Site: AAACGTGATCAATTTAACACCT at -220 (score 4.2). Genes: hemC (CKO_00147): porphobilinogen deaminase; hemD (CKO_00146): uroporphyrinogen-III synthase; hemX (CKO_00145): uroporphyrinogen III methylase; hemY (CKO_00144): HemY protein.
- hns. Site: TTTTGTGCGGTTCTTCAAGAAA at -164 (score 4). Genes: hns (CKO_01316): global DNA-binding transcriptional dual regulator H-NS.
- hpt. Site: AAGTGTGATCGTCATCACAAAA at -135 (score 5.3). Genes: hpt (CKO_03242): hypoxanthine phosphoribosyltransferase.
- hutU-hutH. Site: AAGCGTGATTGCTGACGCAATA at -123 (score 3.8). Genes: hutU (CKO_02357): urocanate hydratase; hutH (CKO_02356): histidine ammonia-lyase.
- idnD-idnO-idnT-idnR. Site: TAATGTGACATGTTTCACAAAT at -140 (score 5.4). Genes: idnD (CKO_02795): L-idonate 5-dehydrogenase; idnO (CKO_02793): 5-keto-D-gluconate-5-reductase; idnT (CKO_02792): L-idonate and D-gluconate transporter; idnR (CKO_02791): DNA-binding transcriptional repressor, 5-gluconate-binding.
- CKO_02295. Sites: TTTTGTTATCTCATTGAAAATT at -218 (score 3.9); TTTTGTGCAAGTTTTCTCATTA at -104 (score 4.1). Genes: CKO_02295: hypothetical protein.
- lacZ. Site: TTGTGTGAGTCAGTTCACTCAT at -110 (score 4.4). Genes: lacZ (CKO_02825): beta-D-galactosidase.
- lpp. Site: TTGTGTAATACTTGTAACGCTA at -56 (score 3.6). Genes: lpp (CKO_01710): major outer membrane lipoprotein.
- maa. Site: TCTCGTGATTTAGATCACATCA at -101 (score 4.6). Genes: maa (CKO_02692): maltose O-acetyltransferase.
- malE-CKO_03882-malF-malG. Sites: TTTCGTGATGTCACCTGCAAAA at -193 (score 3.7); TTATGTGCGCCAACACGCATTA at -159 (score 3.9); TTATGCAACACAGATCACATAA at -130 (score 4.3). Genes: malE (CKO_03881): maltose ABC transporter periplasmic protein; CKO_03882: hypothetical protein; malF (CKO_03883): ABC superfamily (membrane), maltose transport protein; malG (CKO_03884): ABC superfamily (membrane), maltose transport protein.
- malK-lamB-malM. Sites: TTATGTGATCTGTGTTGCATAA at -254 (score 4.7); TAATGCGTGTTGGCGCACATAA at -225 (score 3.7). Genes: malK (CKO_03880): maltose/maltodextrin transporter ATP-binding protein; lamB (CKO_03879): maltoporin; malM (CKO_03878): maltose regulon periplasmic protein.
- malP-malQ. Site: TTAAGTGGCGGCGATCACACTT at -139 (score 4). Genes: malP (CKO_04838): maltodextrin phosphorylase; malQ (CKO_04837): 4-alpha-glucanotransferase.
- malT. Site: AATTGTGACAGAGTGCAAATTC at -142 (score 4.3). Genes: malT (CKO_04840): transcriptional regulator MalT.
- mglB-mglA-mglC. Site: ATATGTGAGTAAATTCACAGTA at -270 (score 4.7). Genes: mglB (CKO_00641): Galactose/methyl galactoside ABC transport system, D-galactose-binding periplasmic protein MglB (TC 3.A.1.2.3); mglA (CKO_00642): Galactose/methyl galactoside ABC transport system, ATP-binding protein MglA (EC 3.6.3.17); mglC (CKO_00643): Galactose/methyl galactoside ABC transport system, permease protein MglC (TC 3.A.1.2.3).
- mltA. Site: TTTTTTCACCCGGATCACGAAA at -164 (score 3.8). Genes: mltA (CKO_04178): membrane-bound lytic murein transglycosylase A.
- mltB. Site: AAGTGTTATTTTGATCTCAAAA at -184 (score 4.5). Genes: mltB (CKO_04055): membrane-bound lytic murein transglycosylase B.
- nagB-nagA-nagC-nagD. Sites: AAAATTAATTCGTATCGCAAAT at -218 (score 3.8); TTTTGTGATTTGAATCACCAAA at -184 (score 5.2). Genes: nagB (CKO_02486): Glucosamine-6-phosphate deaminase (EC 3.5.99.6); nagA (CKO_02487): N-acetylglucosamine-6-phosphate deacetylase (EC 3.5.1.25); nagC (CKO_02488): N-acetylglucosamine-6P-responsive transcriptional repressor NagC, ROK family; nagD (CKO_02489): Phosphatase NagD predicted to act in N-acetylglucosamine utilization subsystem.
- nagE. Sites: TTTGGTGATTCAAATCACAAAA at -181 (score 4.9); ATTTGCGATACGAATTAATTTT at -147 (score 3.6). Genes: nagE (CKO_02485): PTS system, N-acetylglucosamine-specific IIA component (EC 2.7.1.69) / PTS system, N-acetylglucosamine-specific IIB component (EC 2.7.1.69) / PTS system, N-acetylglucosamine-specific IIC component (EC 2.7.1.69).
- nanA-nanT-nanE-yhcI-yhcH. Site: TTTAGTGAAGTAGATCGCACTC at -116 (score 4.2). Genes: nanA (CKO_04629): N-acetylneuraminate lyase (EC 4.1.3.3); nanT (CKO_04628): Sialic acid transporter (permease) NanT; nanE (CKO_04626): N-acetylmannosamine-6-phosphate 2-epimerase (EC 5.1.3.9); yhcI (CKO_04625): N-acetylmannosamine kinase (EC 2.7.1.60); yhcH (CKO_04624): Putative sugar isomerase involved in processing of exogenous sialic acid.
- nudE. Site: AACCGTGCTGTATATCGCACAA at -54 (score 4.1). Genes: nudE (CKO_04820): ADP compounds hydrolase NudE (EC 3.6.1.-).
- nupC. Sites: AAACGTATTCCAGATCACTAAT at -133 (score 3.7); AATTTTGAATCTCATCACAGCT at -114 (score 4); TAGTGTGTGTTTGATCTCGTTT at -84 (score 3.7). Genes: nupC (CKO_00402): Nucleoside permease NupC.
- nupG. Sites: AAGTGTTAACTCCATCACTCTT at -166 (score 3.9); ATATTTGTCACAGGTAACAAAA at -116 (score 3.6); AAATGTGCCTTTTAAAACATTC at -50 (score 3.6). Genes: nupG (CKO_04339): Nucleoside permease NupG.
- ompA. Site: ATGCCTGACGGAGTTCACACTT at -164 (score 4). Genes: ompA (CKO_02111): outer membrane protein A.
- ompW. Site: TAATGTGATCTGTATTGGATCA at -82 (score 3.9). Genes: ompW (CKO_01333): outer membrane protein W.
- osmY. Site: GATTGTGATCTATATTTAACAA at -194 (score 3.8). Genes: osmY (CKO_03416): Osmotically inducible protein OsmY.
- pck. Site: AATCGTGATTTTGTCCAGATAC at -107 (score 3.9). Genes: pck (CKO_04825): Phosphoenolpyruvate carboxykinase [ATP] (EC 4.1.1.49).
- pepT. Site: AAAAGTGACCTGACGCAATATT at -73 (score 3.6). Genes: pepT (CKO_01926): peptidase T.
- pgi. Site: TTTTGTGACTGGCGTTACAATC at -61 (score 4.1). Genes: pgi (CKO_03893): Glucose-6-phosphate isomerase (EC 5.3.1.9).
- pldB-yigL. Site: TATTGTGTCAGGCATCATAAAG at -60 (score 3.8). Genes: pldB (CKO_00166): Lysophospholipase L2 (EC 3.1.1.5); yigL (CKO_00167): Hydrolase (HAD superfamily).
- ppiA. Sites: TTTAGTGATGTATTTAAATGTT at -215 (score 3.7); TAACGTGACATTGATCACATTA at -162 (score 5.2). Genes: ppiA (CKO_04785): Peptidyl-prolyl cis-trans isomerase ppiA precursor (EC 5.2.1.8).
- ptsG. Site: AAACGTGATAGCCGTCAAACAA at -229 (score 4.4). Genes: ptsG (CKO_01957): PTS system, glucose-specific IIB component (EC 2.7.1.69) / PTS system, glucose-specific IIC component (EC 2.7.1.69).
- putP. Site: AAATGTGAGAGAGTGCAACCTG at -80 (score 3.6). Genes: putP (CKO_02041): Proline/sodium symporter PutP (TC 2.A.21.2.1).
- rcsA. Site: TGTTTTTACCTTACTCACATAA at -200 (score 4.1). Genes: rcsA (CKO_00992): Colanic acid capsular biosynthesis activation accesory protein RcsA, co-regulator with RcsB.
- rhaB-rhaA-rhaD. Site: AATTGTGAACGCTATCACGTTC at -182 (score 4.5). Genes: rhaB (CKO_03100): rhamnulokinase; rhaA (CKO_03102): L-rhamnose isomerase; rhaD (CKO_03103): rhamnulose-1-phosphate aldolase.
- rhaS. Sites: GAACGTGATAGCGTTCACAATT at -194 (score 4.5); ATTTCTGACATGTTTCTCATAT at -34 (score 4.3). Genes: rhaS (CKO_03099): L-rhamnose operon regulatory protein RhaS.
